Complex: ADRB2-PTGER1 complex
Species: Homo sapiens
Database: CORUM
Description: Alone, PTGER-1 does not appear to have a significant direct effect on airway tone but acts as a modulator of the ADRB2, altering G(s) subunit alpha coupling via steric interactions imposed by the ADRB2-PTGER1 heterodimeric signaling complex and ultimately affecting ADRB2-mediated bronchial relaxation.
Functions: G protein-coupled receptor activity; G protein-coupled receptor signaling pathway; adrenergic receptor signaling pathway
Cell line: HEK293 cells
Purification: anti tag coimmunoprecipitation; bioluminescence resonance energy transfer
Reference: PMID 16670773

Subunits (2):
- ADRB2 (adrenoceptor beta 2): Beta-2 adrenergic receptor
- PTGER1 (prostaglandin E receptor 1): Prostaglandin E2 receptor EP1 subtype
